Receptor: Fpr-s1
Organism: Mus musculus
Protein name: Formyl peptide receptor-related sequence 1

Ligands in cell-cell communication lists:
- Anxa1 (Annexin A1): listed by OmniPath ligrecextra; stimulation; PMID 10882119, 12368905, 16278303, 12560218, 15187149, 23230437, 21042851, 22610094
- App (Amyloid-beta precursor protein): listed by OmniPath ligrecextra; stimulation; PMID 35365641, 11160457, 11316806
- Camp (Cathelicidin antimicrobial peptide): listed by OmniPath ligrecextra; stimulation; PMID 11015447
- Ccl9 (C-C motif chemokine 9): listed by OmniPath ligrecextra; PMID 22633458, 29637711
- Saa1 (Serum amyloid A-1 protein): listed by OmniPath ligrecextra; stimulation; PMID 9892621, 22610094, 26130702
- Saa2 (Serum amyloid A-2 protein): listed by OmniPath ligrecextra; stimulation; PMID 9892621, 22610094, 26130702
- Saa3 (Serum amyloid A-3 protein): listed by OmniPath ligrecextra; stimulation; PMID 9892621, 22610094, 26130702
- Tafa5 (Chemokine-like protein TAFA-5): listed by OmniPath ligrecextra; PMID 29138422